ecliptasaponin A
Cricetulus griseus, Comparative Toxicogenomics Database, MeSH C000611296

Ecliptasaponin A results in decreased activity of protein:
- SLCO1B1 (PMID 38761881)
